Organism: Homo sapiens

Complexes listed under this subunit:
[this subunit] x2 [PDB; PDB:6ofb]

Subunit: NADSYN1